Kinetic measurements of one enzymatic reaction
Arabidopsis thaliana: With NAD(+) or NADP(+) as acceptor (EC 1.1.1), AKR4C8 (O80944). Source: Characterization of two novel aldo-keto reductases from Arabidopsis: expression patterns, broad substrate specificity, and an open active-site structure suggest a role in toxicant metabolism following stress (PMID 19616008).
  - forward direction; rate law Michaelis-Menten; recombinant; pH 7, 25 °C; Km(5alpha-Androstane-17beta-ol-3-one) 0.000147 ± 5.3e-05 M, kcat/Km(5alpha-Androstane-17beta-ol-3-one) 966.7 M^-1 s^-1, concentration(NADPH) 0.00015 M, kcat 0.1333 ± 0.03333 s^-1
Arabidopsis thaliana: With NAD(+) or NADP(+) as acceptor (EC 1.1.1), AKR4C9 (Q0PGJ6). Source: Characterization of two novel aldo-keto reductases from Arabidopsis: expression patterns, broad substrate specificity, and an open active-site structure suggest a role in toxicant metabolism following stress (PMID 19616008).
  - forward direction; rate law Michaelis-Menten; recombinant; pH 7, 25 °C; kcat 0.0025 ± 0.0001667 s^-1, Km(5alpha-Androstane-17beta-ol-3-one) 6e-05 ± 6e-06 M, kcat/Km(5alpha-Androstane-17beta-ol-3-one) 42.67 M^-1 s^-1, concentration(NADPH) 0.00015 M
Homo sapiens: With NAD(+) or NADP(+) as acceptor (EC 1.1.1), AKR1C1 (Q04828). Source: Human cytosolic hydroxysteroid dehydrogenases of the aldo-keto reductase superfamily catalyze reduction of conjugated steroids: Implications for phase I and phase II steroid hormone metabolism (PMID 19218247).
  - forward direction; rate law Michaelis-Menten; recombinant; pH 7; kcat/Km(5alpha-Androstane-17beta-ol-3-one) 3000 M^-1 s^-1, concentration(5alpha-Androstane-17beta-ol-3-one) 1e-07 to 5e-05 M, kcat 0.01233 ± 0.0005 s^-1, concentration(unknown compound) 0.0029 mg/ml, Km(5alpha-Androstane-17beta-ol-3-one) 4.2e-06 ± 5e-07 M, concentration(NADPH) 1.2e-05 to 2.5e-05 M
Homo sapiens: carbonyl reductase (NADPH) (EC 1.1.1.184), CBR1 (P16152). Source: Expression, crystallization and preliminary crystallographic analysis of human carbonyl reductase (PMID 7990149).
  - forward direction; tissue placenta; rate law Michaelis-Menten; recombinant; pH 7; concentration(NADPH) 5e-05 M, kcat 0.1 s^-1, Km(5alpha-Androstane-17beta-ol-3-one) 0.0001 M
Homo sapiens: 3beta(or 20alpha)-hydroxysteroid dehydrogenase (EC 1.1.1.210), AKR1D1 (P51857). Source: Conversion of human steroid 5β-reductase (AKR1D1) into 3β-hydroxysteroid dehydrogenase by single point mutation E120H: example of perfect enzyme engineering (PMID 22437839).
  - forward direction
  values for mutant E120H, pH 6.0, 37.0 °C: Km(5alpha-Androstane-17beta-ol-3-one) 1.6e-07 M, kcat(5alpha-Androstane-17beta-ol-3-one) 0.0338 s^-1, kcat/Km(5alpha-Androstane-17beta-ol-3-one) 2.1e+05 M^-1 s^-1
Oryctolagus cuniculus: carbonyl reductase (NADPH) (EC 1.1.1.184).
  - forward direction; rate law Michaelis-Menten; pH 5, 25 °C; Km(5alpha-Androstane-17beta-ol-3-one) 8e-05 M, Vmax 1.733e-05 mol s^-1 g^-1, concentration(5alpha-Androstane-17beta-ol-3-one) 0 to 0.001 M, concentration(NADPH) 8e-05 M

Reaction: H+ + NADPH + 5alpha-Androstane-17beta-ol-3-one <-> NADP+ + 5alpha-Androstan-3beta,17beta-diol (SABIO-RK)
MetaNetX Reaction: MNXR148673
Rhea Reaction: 16299
MetaCyc Reaction: 1.1.1.210-RXN